# bZIP transcription factor complex, BATF3-CEBPB
Organism: Homo sapiens
Complex Portal accession: CPX-7096
Also called: BATF3-CEBPB transcription factor complex
Assembly: Heterodimer

Transcription factor complex which binds to a specific DNA consensus sequence to regulate transcription. The DNA recognition sequence depends on the composition of the bZIP dimer with the complex either binding to the preferred region of one of the partners or to a novel bZIP cognate site.

Properties: Dimerization is mediated by the basic leucine-zipper (bZIP) 60-80 amino acid domain, consisting of a highly conserved DNA binding basic region and a more diversified leucine zipper dimerization region. The latter domain adopts an alpha helical structure where leucine, or leucine-like, side chains line up on the same side of the helix and interact with the alpha helix of the leucine zipper of the other family member to enable dimer formation. DNA binding specificity appears to be linked to low-affinity binding sites which guide transcription factors to their cognate target sites.

Gene Ontology: regulation of transcription by RNA polymerase II (GO:0006357); nucleus (GO:0005634); RNA polymerase II transcription regulatory region sequence-specific DNA binding (GO:0000977); DNA-binding transcription factor activity, RNA polymerase II-specific (GO:0000981); RNA polymerase II transcription regulator complex (GO:0090575)

Components:
- CEBPB (CCAAT/enhancer-binding protein beta, UniProt P17676), 1 copy
- BATF3 (Basic leucine zipper transcriptional factor ATF-like 3, UniProt Q9NR55), 1 copy

Evidence: physical interaction evidence used in manual assertion (ECO:0000353); intact:EBI-10890773
References: PMID 20102225, PMID 28186491, PMID 23661758